# Taurine and hypotaurine metabolism (pae00430)

Organism: Pseudomonas aeruginosa PAO1
Source: PAMDB

## Proteins
Acetate kinase (ackA, PA0836); Alpha-ketoglutarate-dependent taurine dioxygenase (tauD, PA3935); Gamma-glutamyltranspeptidase (ggt, PA1338); Phosphate acetyltransferase (pta, PA0835)

## Metabolites
5-L-Glutamyl-taurine; ADP; Acetic acid; Acetyl-CoA; Acetylphosphate; Adenosine triphosphate; Aminoacetaldehyde; Carbon dioxide; Coenzyme A; Cysteic acid; L-Alanine; L-Cysteine; L-Glutamate; Oxoglutaric acid; Oxygen; Phosphate; Pyruvic acid; Succinic acid; Sulfite; Taurine; alpha-Ketoglutarate; gamma-Aminobutyric acid